Organism: Escherichia coli
Category: Metabolite Pathway / Metabolic

Summary:
Cobinamide is incorporated from the extracellular space through a transport system into the cytosol. Once inside the cytosol, cobinamide interacts with ATP through a cobinamide adenosyl transferase resulting in the release of a triphosphate and an adenosylcobinamide. The latter compound is then phosphorylated through an ATP-dependent cobinamide kinase resulting in the release of ADP, a hydrogen ion and adenosyl-cobinamide phosphate. This last compound then interacts with GTP and a hydrogen ion through a cobinamide-P guanylyltransferase resulting in the release of a pyrophosphate and an adenosylcobinamide-GDP. A dimethylbenzimidazole interacts with a nicotinate D-ribonucleotide through a nicotinate-nucleotide dimethylbenzumidazole phosphoribosyltransferase resulting in the release of a nicotinate, a hydrogen ion and an alpha-ribazole 5' phosphate. The adenosylcobinamide-GDP and the alpha-ribazole 5' phosphate interact together through a cobalamin 5' phosphate synthase resulting in the release of a hydrogen ion, a GMP and Adenosylcobalamin 5'-phosphate. The latter compound then interacts with a water molecule through an adenosylcbalamin 5' phosphate phosphatase resulting in the release of a phosphate and a coenzyme B12. Likewise a cobalamin molecule can interact with ATP through a cobalamin adenosyltransferase resulting in the release of a triphosphate and a coenzyme B12

Reactions and transport:
1. Transport: Cyanocobalamin [Extracellular Space] => Cyanocobalamin [Periplasmic Space]; transporter: Vitamin B12 outer membrane transporter (exbD, btuB, exbB, tonB)
2. Cyanocobalamin [Periplasmic Space] + Adenosine triphosphate [Cytosol] + Water [Cytosol] => Adenosine diphosphate [Cytosol] + Phosphate [Cytosol] + Hydrogen Ion [Cytosol] + Cyanocobalamin [Cytosol]; catalyst: vitamin B12 ABC transporter (btuD, btuF, btuC) in Inner Membrane
3. Cyanocobalamin => Cobalamin
4. Cobalamin + Adenosine triphosphate => PPPi + coenzyme B12; catalyst: Cob(I)yrinic acid a,c-diamide adenosyltransferase (btuR)
5. Transport: Cobinamide [Extracellular Space] => Cobinamide [Periplasmic Space]; transporter: Vitamin B12 outer membrane transporter (exbD, btuB, exbB, tonB)
6. Cobinamide [Periplasmic Space] + Adenosine triphosphate [Cytosol] + Water [Cytosol] => Adenosine diphosphate [Cytosol] + Phosphate [Cytosol] + Hydrogen Ion [Cytosol] + Cobinamide [Cytosol]; catalyst: vitamin B12 ABC transporter (btuD, btuF, btuC) in Inner Membrane; EC 3.6.3.33
7. Adenosine triphosphate + Cobinamide => Adenosyl cobinamide + Triphosphate; catalyst: Cob(I)yrinic acid a,c-diamide adenosyltransferase (btuR); EC 2.5.1.17; in Cytosol
8. Adenosyl cobinamide + Adenosine triphosphate => Adenosine diphosphate + adenosylcobinamide phosphate + Hydrogen Ion; catalyst: cobinamide kinase (cobU); EC 2.7.1.156
9. Hydrogen Ion + adenosylcobinamide phosphate + Guanosine triphosphate => Pyrophosphate + Adenosylcobinamide-GDP; catalyst: cobinamide-P guanyltransferase (cobU); EC 2.7.1.156; in Cytosol
10. nicotinate β-D-ribonucleotide + Dimethylbenzimidazole => Nicotinic acid + Hydrogen Ion + N1-(5-Phospho-a-D-ribosyl)-5,6-dimethylbenzimidazole; catalyst: nicotinate-nucleotide dimethylbenzimidazole phosphoribosyltransferase (cobT); EC 2.4.2.21
11. N1-(5-Phospho-a-D-ribosyl)-5,6-dimethylbenzimidazole + Adenosylcobinamide-GDP => GMP + Hydrogen Ion + adenosylcobalamin 5'-phosphate; catalyst: Cobalamin synthase (cobS); EC 2.7.8.26
12. Water + adenosylcobalamin 5'-phosphate => Phosphate + coenzyme B12; catalyst: Alpha-ribazole phosphatase (cobC); EC 3.1.3.73

Proteins:
Protein tonB (tonB, P02929); Biopolymer transport protein exbD (exbD, P0ABV2); Bifunctional adenosylcobalamin biosynthesis protein cobU (cobU, P0AE76); Cob(I)yrinic acid a,c-diamide adenosyltransferase (btuR, P0A9H5); Vitamin B12 transporter BtuB (btuB, Q8X714); Vitamin B12-binding protein (btuF, P37028); Biopolymer transport protein exbB (exbB, P0ABU7); Vitamin B12 import system permease protein BtuC (btuC, B1XG18); Vitamin B12 import ATP-binding protein BtuD (btuD, P06611); Alpha-ribazole phosphatase (cobC, P52086); Nicotinate-nucleotide--dimethylbenzimidazole phosphoribosyltransferase (cobT, P36562); Cobalamin synthase (cobS, P36561)

Metabolites:
Adenosine diphosphate; Adenosine triphosphate; Adenosyl cobinamide; Adenosylcobinamide-GDP; Cobalamin; Cobinamide; Cyanocobalamin; Dimethylbenzimidazole; GMP; Guanosine triphosphate; Hydrogen Ion; N1-(5-Phospho-a-D-ribosyl)-5,6-dimethylbenzimidazole; Nicotinic acid; PPPi; Phosphate; Pyrophosphate; Triphosphate; Water; adenosylcobalamin 5'-phosphate; adenosylcobinamide phosphate; coenzyme B12; nicotinate β-D-ribonucleotide

References:
PMID 14351147, PMID 7592411, PMID 8770581, PMID 9097040, PMID 9278503, PMID 8905232, PMID 16738553, PMID 2644187, PMID 9097039, PMID 11206551, PMID 11258796, PMID 6310567, PMID 2670903

Pathway: Adenosylcobalamin Salvage from Cobinamide (SMP0001898, PW001884)